Curated chemical-gene interactions, Comparative Toxicogenomics Database
Organism: Homo sapiens

The compound results in increased expression of protein modified form:
- PARP1 (PMID 25944804)

The compound results in decreased activity of protein:
- PPOX (PMID 7697001)

Interactions in context:
- BCL2 protein results in decreased susceptibility to the compound (PMID 15475374)

Effects on cell and tissue processes:
- the compound results in decreased cell population proliferation, in Intestine, Large, Cell Line, Tumor (PMID 25944804)
- the compound results in increased positive regulation of apoptotic process, in Intestine, Large, Cell Line, Tumor (PMID 25944804)
- the compound affects regulation of cellular metabolic process, in Hep G2 Cells (PMID 28965233)

Compound: acifluorfen (MeSH C018425)
